Reactions and enzymes of one metabolic pathway
1. 2 geranylgeranyl diphosphate = diphosphate + prephytoene diphosphate
   enzyme: lycopaoctaene synthase (EC 2.5.1.148); 15-cis-phytoene synthase (EC 2.5.1.32) [Arabidopsis thaliana PSY1]
   note: a part of multi-step reaction (see R07916, R02065+R07270)   subsequently R07270   a part of multi-step reaction (see R10177, R02065+R04218)   a part of multi-step reaction (see R12281, R02065+R12280); natural substrates
   ids: KEGG R02065; MetaCyc 2.5.1.32-RXN; SABIO-RK 2081; BRENDA BR47500
2. 15-cis-phytoene + plastoquinone = 15,9'-dicis-phytofluene + plastoquinol
   enzyme: 15-cis-phytoene desaturase (EC 1.3.5.5) [Arabidopsis thaliana PDS]; no enzyme assigned
   note: This enzyme is involved in carotenoid biosynthesis in plants and cyanobacteria. The enzyme from Synechococcus can also use NAD+ and NADP+ as electron acceptor under anaerobic conditions. The enzyme from Gentiana lutea shows no activity with NAD+ or NADP+ |CITS: [11714315]|.  This is one of two reactions catalyzed successively by the enzyme. The overall reaction is  |FRAME: RXN-11355|; natural substrates
   ids: MetaCyc RXN-12243; BRENDA BR49667
3. 15,9'-dicis-phytofluene + plastoquinone = 9,15,9'-tricis-zeta-carotene + plastoquinol
   enzyme: no enzyme assigned; 15-cis-phytoene desaturase (EC 1.3.5.5) [Arabidopsis thaliana PDS]
   note: This enzyme is involved in carotenoid biosynthesis in plants and cyanobacteria. The enzyme from Synechococcus can also use NAD+ and NADP+ as electron acceptor under anaerobic conditions. The enzyme from Gentiana lutea shows no activity with NAD+ or NADP+ |CITS: [11714315]|.  This is one of two reactions catalyzed successively by the enzyme. The overall reaction is  |FRAME: RXN-11355|; natural substrates
   ids: MetaCyc RXN-12244; BRENDA BR49668
4. 7,9,7',9'-tetracis-lycopene = all-trans-lycopene
   enzyme: prolycopene isomerase (EC 5.2.1.13) [Arabidopsis thaliana CRTISO]
   note: carotenoid isomerase(crtH,crtISO); natural substrates
   ids: KEGG R07512; MetaCyc RXN-8042; BRENDA BR49729,BS428889
5. 9,9'-di-cis-zeta-carotene + electron-transfer quinone = 7,9,9'-cis-neurosporene + electron-transfer quinol
   enzyme: no enzyme assigned
   note: This enzyme is involved in carotenoid biosynthesis in plants and cyanobacteria.  This is one of two reactions catalyzed by 9,9'-dicis-ζ-carotene desaturase.  The overall reaction is  |FRAME: RXN-12242|; natural substrates
   ids: MetaCyc RXN-11356
6. 7,9,9'-cis-neurosporene + electron-transfer quinone = prolycopene + electron-transfer quinol
   enzyme: no enzyme assigned
   note: This enzyme is involved in carotenoid biosynthesis in plants and cyanobacteria.  This is one of two reactions catalyzed by 9,9'-dicis-ζ-carotene desaturase.  The overall reaction is  |FRAME: RXN-12242|; natural substrates
   ids: MetaCyc RXN-11357
7. prephytoene diphosphate = 15-cis-phytoene + diphosphate
   enzyme: 15-cis-phytoene synthase (EC 2.5.1.32) [Arabidopsis thaliana PSY1]; no enzyme assigned
   note: a part of multi-step reaction (see R10177, R02065+R04218); see R07916; natural substrates
   ids: KEGG R04218,R07270; MetaCyc RXNARA-8002; SABIO-RK 8599; BRENDA BR48482,BS354739
8. 9,15,9'-tricis-zeta-carotene = 9,9'-dicis-zeta-carotene
   enzyme: zeta-carotene isomerase (EC 5.2.1.12) [Arabidopsis thaliana Z-ISO]
   note: This reaction can occur spontaneously in the light. In the dark it has to be catalyzed enzymatically.; natural substrates
   ids: MetaCyc RXN-11354; BRENDA BR49728
Gene names in square brackets are Swiss-Prot proteins with that EC number.

Pathway: trans-lycopene biosynthesis II (oxygenic phototrophs and green sulfur bacteria) (MetaCyc pathway; reactions matched in BKMS-react)